Cd300lb: innate immunity interactions
Curated in InnateDB. Organism: Mus musculus.

- Hsf2 interacts with Cd300lb (transcriptional regulation; Cd300lb dna). chromatin immunoprecipitation array, testis, PMID 18682557